CCT complex (chaperonin containing TCP1 complex), testis specific
Bos taurus, CORUM

The chaperonins are a family of molecular chaperones involved in protein folding, assembly and transport. The chaperonin-containing TCP-1 (CCT) is abundant in eukaryotic cytosol. The gene product of Cct6b has only been detected in testis, whereas the other Cctz gene, Cctz-1, is expressed in all tissues investigated.

Synonyms: TRiC
Functions: protein stabilization; protein folding; protein binding; ATP binding; cytoplasm
Purification: cosedimentation; chromatography technologies
Reference: PMID 12456645

Subunits (8):
- CCT4 (chaperonin containing TCP1 subunit 4): T-complex protein 1 subunit delta
- CCT7 (chaperonin containing TCP1 subunit 7): T-complex protein 1 subunit eta
- TCP1 (t-complex 1): T-complex protein 1 subunit alpha
- CCT3 (chaperonin containing TCP1 subunit 3): T-complex protein 1 subunit gamma
- CCT2 (chaperonin containing TCP1 subunit 2): T-complex protein 1 subunit beta
- CCT5 (chaperonin containing TCP1 subunit 5): Chaperonin containing TCP1, subunit 5
- CCT8 (chaperonin containing TCP1 subunit 8): T-complex protein 1 subunit theta
- CCT6B (chaperonin containing TCP1 subunit 6B): T-complex protein 1 subunit zeta-2
